SynGO synapse annotation of Nlgn1
GO-CAM causal activity model. Organism: Mus musculus.
Rationale: Rationale: NLGN1; neuroligin 1 is a postsynaptic protein. Neurexin-1beta is a presynaptic protein (Fig.4, 6, 7). These proteins are shown to mediate cell-cell adhesion (Fig.2). Together this means that these proteins are involved in 'synapse adhesion between pre- and post-synapse (GO:0099560)'. The relevance of this interaction is shown in the ability of these two protein to be able to induce pre- and postsynaptic differentiation (Fig.6, 7 and ticket #2745). Fig.2: "Inactive neuroligin mutants are impaired in neuroligin/neurexin mediated cell adhesion" Fig.6: "Induction of neurexin clustering and presynaptic differentiation by purified neuroligin.". Experimental description: - " Cerebellar granule cells were isolated from mice ..." - The species of overexpressed NLGN1; neuroligin 1 and neurexin proteins are not stated in the paper. Authors were contacted (dd. 2/3/2018, [e-mail address]). Answer was: "Hi Pim, All cDNAs were originally cloned from mouse (Scheiffele et al., Cell, 2000) Best, Peter"

Annotated activities:
1. activity of Nlgn1 [cell-based assay, confocal microscopy, over expression analysis: PMID 12796785]
   part of: synaptic membrane adhesion (occurs in hippocampal formation) [PMID 12796785]

Gene products: Nlgn1